Target: SNRPB2
Organism: Homo sapiens
Identifier: P08579
Protein name: U2 small nuclear ribonucleoprotein B''

Regulation collected from pathway and interaction resources:
1. MYC (Myc proto-oncogene protein) activates SNRPB2 [SPIKE; PMID 17093053]
2. Signalling regulators without a cited paper, each activates SNRPB2: SRSF2, U2AF1, U2AF2 [Wang]
3. AR (Androgen receptor) regulates transcription of SNRPB2 [HTRIdb; PMID 20610535]
4. MYC (Myc proto-oncogene protein) induces transcription of SNRPB2 [DoRothEA-A, HTRI, HTRIdb, RegNetwork, TRED, DoRothEA confidence A; PMID 12747840]
5. Binding partners, no direction known: HTATSF1 [HINT, HPRD; PMID 11780068, 33961781, 35271311]; SF3A2 [HINT, IntAct, SPIKE; PMID 33961781, 35271311, 17332742]; SNRNP40 [HINT, SPIKE; PMID 17353931, 35271311, 17145710]; SNRNP70 [HINT, Wang; PMID 33961781, 35271311]; SNRPA1 [BioGRID, HINT, HPRD, IntAct, Lit-BM-17, Wang; PMID 9716128, 28076346, 28502770, 28781166, 29301961, 29360106, 29361316, 30315277, 30705154, 30728453, 30975767, 32494006, 33007253, 33243851, 33961781, 35271311, 35705093, 36797247, 36867703, 37165190, 38196034, 38658629, 38778104, 22365833, 31515488, 26186194]; SNRPB [HINT, Wang; PMID 33961781, 35271311]; SNRPD1 [HINT, Wang; PMID 33961781, 35271311]; SNRPD2 [HINT, Wang; PMID 33961781, 35271311]; SNRPD3 [HINT, Wang; PMID 30705154, 30975767, 33961781]; SNRPE [HINT, Wang; PMID 33961781, 35271311]; SNRPG [HINT, Wang; PMID 28502770, 29301961, 33961781, 35705093]; SNRPN [HINT, IntAct, SPIKE, Wang; PMID 17353931, 33961781, 17145710]; SUGP1 [HINT, Lit-BM-17; PMID 33961781, 22365833]; TRIM27 [HuRI, IntAct; PMID 25416956, 32296183]; ZBTB14 [HuRI, IntAct; PMID 25416956, 32296183]

Intercellular roles and location: intracellular